Organism: Clostridium perfringens (strain 13 / Type A)
Category: Metabolite Pathway / Drug Action

## Description
Cefuroxime is a cephalosporin indicated for the treatment of a variety of infections including acute bacterial otitis media, several upper respiratory tract infections, skin infections, urinary tract infections, gonorrhea, early Lyme disease, and impetigo. Cefuroxime is a β-lactam type antibiotic. More specifically, it is a second-generation cephalosporin. Cephalosporins work the same way as penicillins: they interfere with the peptidoglycan synthesis of the bacterial wall by inhibiting the final transpeptidation needed for the cross-links. This effect is bactericidal. Penicillin binding proteins are responsible for glycosyltransferase and transpeptidase reactions that lead to cross-linking of D-alanine and D-aspartic acid in bacterial cell walls. Inhibition of this protein leads to upregulation of autolytic enzymes and inhibition of cell wall synthesis. Since cefotaxime is bactericidal, it kills off the bacteria that it affects.

## Proteins
Penicillin-binding protein 1A

## Genes in the diagram
pbpA

## Compounds and other labels in the diagram
Cefuroxime; D-Alanine; D-Aspartic acid; Penicillin; Peptide

## References
PMID 31751071, PMID 31855361, PMID 29126136, PMID 33125081

Pathway: Cefuroxime Action Pathway (SMP0125228, PW126770)